Relations of Homo sapiens BBC3 in PhosphoSitePlus, through Pathway Commons

BBC3 has its phosphorylation controlled by CHUK [PMID 21364664, 21659604, 21997190, 23186163, 23312004, 23911959 and 2 more]; ERBB2 [PMID 24236056]; IKBKB [PMID 21364664, 21659604, 21997190, 23186163, 23312004, 23911959 and 3 more].